Target family: SLC23 family of ascorbic acid transporters
Class: transporter

Members:
- Sodium-dependent vitamin C transporter 1: SLC23A1 (solute carrier family 23 member 1)
- Sodium-dependent vitamin C transporter 2: SLC23A2 (solute carrier family 23 member 2)
- Sodium-dependent vitamin C transporter 3: SLC23A3 (solute carrier family 23 member 3)
- Sodium-dependent nucleobase transporter: SLC23A4P (solute carrier family 23 member 4, pseudogene)